Lipopolysaccharide biosynthesis in Rickettsia bellii (strain OSU 85-389)

Class: Bacterial outer membrane biogenesis

Member: 2-dehydro-3-deoxyphosphooctonate aldolase, gene kdsA (A1I_00825), UniProt A8GUR8, EC 2.5.1.55
  D-arabinose 5-phosphate + phosphoenolpyruvate + H2O = 3-deoxy-alpha-D-manno-2-octulosonate-8-phosphate + phosphate [RHEA:14053]
  Location: Cytoplasm
  Evidence for the pathway: by sequence model
Member: 3-deoxy-manno-octulosonate cytidylyltransferase, gene kdsB (A1I_03715), UniProt A8GW69, EC 2.7.7.38
  3-deoxy-alpha-D-manno-oct-2-ulosonate + CTP = CMP-3-deoxy-beta-D-manno-octulosonate + diphosphate [RHEA:23448]
  Location: Cytoplasm
  Evidence for the pathway: by sequence model
